Mkrn1: innate immunity interactions
Curated in InnateDB. Organism: Mus musculus.

Complex of 291 interactors (physical association; G3bp1 rna, Mug1 rna, Sepsecs rna, Kif24 rna, Rtn3 rna, Tmem210 rna, Bpifb5 rna, Bcas1 rna, Mamld1 rna, 4933411K16Rik rna, Mfge8 rna, Tead3 rna, Cope rna, P4htm rna, Dnttip1 rna, Rab11fip2 rna, Dnajc10 rna, Src rna, Fbxo28 rna, Fstl4 rna, Mrpl15 rna, Zc3h10 rna, Mob3b rna, Mt4 rna, Bdkrb1 rna, Hmox1 rna, 6030452D12Rik rna, Ubr3 rna, Ikbke rna, Ctnna1 rna, Dcaf7 rna, Kndc1 rna, Camk1g rna, Dcaf5 rna, Hira rna, Ranbp2 rna, Kpnb1 rna, Mink1 rna, BC025446 rna, 1700019G17Rik rna, Ddx17 rna, Taar9 rna, Pgf rna, Mapk8ip2 rna, Rps2 rna, Slc25a4 rna, Chid1 rna, Slc25a1 rna, Pycrl rna, Tmprss3 rna, Gm6460 rna, Draxin rna, Tnxb rna, Fus rna, Rangap1 rna, Stk17b rna, Gtpbp6 rna, Fgfr4 rna, Miox rna, 2310061C15Rik rna, Tnrc6c rna, Nlrc5 rna, Epn1 rna, Dlst rna, Neu1 rna, Asb13 rna, Rere rna, Luc7l2 rna, Srsf1 rna, Ccnc rna, Ebf4 rna, Chd4 rna, Mknk2 rna, Hadh rna, Scarf2 rna, 2310036O22Rik rna, Acsf2 rna, Cxcr4 rna, Ddi2 rna, Mtch2 rna, Zfp692 rna, Ifngr2 rna, March6 rna, Rundc3a rna, Snhg3 rna, Kpna2 rna, Sox15 rna, BC005537 rna, Hdac10 rna, Pcsk7 rna, Npm3 rna, Pfkl rna, Gabarap rna, Serpina10 rna, Ddx51 rna, Sdk2 rna, Csnk1g2 rna, Pi4ka rna, Rnf115 rna, Sumo3 rna, Gnpat rna, Masp2 rna, Tbrg4 rna, Vamp2 rna, Sdf2l1 rna, Alg9 rna, Cth rna, Parvg rna, Tssk5 rna, Sh3rf1 rna, Zranb2 rna, Sec24c rna, Recql5 rna, Psmd6 rna, Parl rna, Rsl24d1 rna, Rnf5 rna, Mdn1 rna, Rab4b rna, Rexo1 rna, Thumpd3 rna, Atp13a2 rna, Pou2af1 rna, Timm23 rna, Chd3 rna, Tmbim6 rna, Ifrd2 rna, Srsf5 rna, Gnas rna, Smg5 rna, Hnrnpab rna, Mal rna, Pex19 rna, Srpr rna, Rnf4 rna, Olfr1163 rna, Traf2 rna, Bap1 rna, Aspa rna, Shisa5 rna, Acaca rna, Ddx50 rna, Olfr684 rna, Rbx1 rna, Coq6 rna, Dtnb rna, Eif4g1 rna, Morc2a rna, Opn5 rna, Anapc2 rna, Lrrc33 rna, Rabggtb rna, Pdia6 rna, Tcf3 rna, Glt8d1 rna, Wdr61 rna, Inhbb rna, Adnp2 rna, Ilf3 rna, Ubp1 rna, Ranbp3 rna, R3hdm1 rna, Mcm7 rna, Xrn2 rna, Hiat1 rna, Mcm4 rna, Pa2g4 rna, P2rx4 rna, Dand5 rna, Slc29a1 rna, Elovl1 rna, Ccna2 rna, Rbm38 rna, Dtymk rna, Appbp2 rna, ORF61 rna, Mef2d rna, Mkrn1 rna, Tkt rna, Ddx49 rna, Dgkz rna, Amy1 rna, Nat10 rna, Ankzf1 rna, Cabin1 rna, Ptp4a2 rna, Lactb2 rna, Pml rna, Imp3 rna, Polr2d rna, Bst2 rna, Emd rna, 2010204K13Rik rna, D4Wsu53e rna, Lrrc71 rna, Rcl1 rna, Arhgap23 rna, Ahcy rna, Bhlhe40 rna, Cyb5r1 rna, Bag3 rna, Ivns1abp rna, Lphn1 rna, Ak2 rna, Spcs3 rna, Tug1 rna, Nedd8 rna, B4galt1 rna, Pitpnm2 rna, 2410001C21Rik rna, Actc1 rna, Rasal1 rna, Rnf123 rna, TDPOZ1 rna, 1300001I01Rik rna, Xrcc6bp1 rna, Rer1 rna, Cyb5b rna, Pcnp rna, Stmn1 rna, Nup62 rna, Gna11 rna, Ncapd2 rna, Dpp7 rna, Vipas39 rna, Arfgap1 rna, Cd72 rna, Mll2 rna, Klhdc2 rna, Mll3 rna, Rmnd1 rna, 2810008D09Rik rna, Wdr77 rna, Slc35c2 rna, Tlk2 rna, Pdcd6 rna, Irf3 rna, Rgl2 rna, Rrnad1 rna, Clk1 rna, BC005624 rna, Zcchc17 rna, Fermt3 rna, Dync1li1 rna, Ing4 rna, Ace rna, Mettl22 rna, Tef rna, Dnaja3 rna, Pafah1b3 rna, Pdcd11 rna, Atp2a1 rna, Sall1 rna, Ctsa rna, Atg4d rna, Rbm6 rna, Slc25a12 rna, Psmb7 rna, Dctn2 rna, Ino80 rna, Chtop rna, Fbxl3 rna, Bmi1 rna, Csnk1d rna, Arl1 rna, Clcn4-2 rna, Tuba3a rna, Oxct1 rna, Trim25 rna, Tbc1d23 rna, Pnp rna, Mbtd1 rna, Trim11 rna, Akt3 rna, Kif1c rna, Prpsap1 rna, Smap2 rna, Larp1 rna, Olfr456 rna, Supt4h1 rna, Spata2 rna, Uhrf1bp1l rna, Sae1 rna). rna immunoprecipitation, B cell, spleen, PMID 23553835